Relations of Homo sapiens RIPPLY1 in Comparative Toxicogenomics Database, through Pathway Commons
Gene-to-gene relations here were derived automatically, often by joining two papers through a shared chemical. They need not mean that one gene acts on the other.

RIPPLY1 has its expression controlled by NOG [PMID 27188386].
RIPPLY1 is affected by N(alpha)-methyl-L-tryptophan [PMID 31054353]; Resveratrol [PMID 23557933]; dorsomorphin [PMID 27188386]; hydralazine [PMID 17183730]; trichostatin A [PMID 24935251]; urethane [PMID 28818685]; valproic acid [PMID 17183730, 23179753, 26272509, 27188386].